3-dehydroquinate dehydratase (gene AROD, UniProt Q186A6, HMDBP12850); also called 3-dehydroquinase, Type I DHQase, Type I dehydroquinase, DHQ1

Organism: Clostridioides difficile 630
EC: 4.2.1.10
Specific function: Involved in the third step of the chorismate pathway, which leads to the biosynthesis of aromatic amino acids. Catalyzes the cis-dehydration of 3-dehydroquinate (DHQ) and introduces the first double bond of the aromatic ring to yield 3-dehydroshikimate. The reaction involves the formation of an imine intermediate between the keto group of 3-dehydroquinate and the epsylon-amino group of Lys-170 at the active site.
Domains: DHquinase_I (PF01487)

Pathways
Biosynthesis of amino acids (map01230); Biosynthesis of secondary metabolites (map01110); chorismate biosynthesis; Phenylalanine, tyrosine and tryptophan biosynthesis (map00400)

Associated metabolites
D-Erythrose

Gene Ontology
Biological process: cellular amino acid biosynthetic process; aromatic amino acid family biosynthetic process; chorismate biosynthetic process; 3,4-dihydroxybenzoate biosynthetic process
Molecular function: 3-dehydroquinate dehydratase activity

References
PMID 16804543, PMID 21087925